Streptozocin (part 24 of 25)
Rattus norvegicus, Comparative Toxicogenomics Database, MeSH D013311

- Streptozocin affects retina homeostasis, in Retina (PMID 37081038)
- Streptozocin results in increased retinal cell apoptotic process, in Retinal Ganglion Cells (PMID 20654064)
- Flavonoids inhibits the reaction [Streptozocin affects seminiferous tubule development], in Seminiferous Tubules (PMID 31696645)
- Streptozocin affects seminiferous tubule development, in Seminiferous Tubules (PMID 31696645)
- Streptozocin affects seminiferous tubule development, in Epididymis (PMID 32233808)
- [Zinc co-treated with Selenium] inhibits the reaction [Streptozocin affects seminiferous tubule development], in Epididymis (PMID 32233808)
- Canagliflozin inhibits the reaction [[Streptozocin co-treated with Dietary Fats] results in decreased serotonin biosynthetic process], in Brain (PMID 27566243)
- Metformin inhibits the reaction [[Streptozocin co-treated with Dietary Fats] results in decreased serotonin biosynthetic process], in Brain (PMID 27566243)
- [Streptozocin co-treated with Dietary Fats] results in decreased serotonin biosynthetic process, in Brain (PMID 27566243)
- Streptozocin affects Sertoli cell differentiation, in Testis (PMID 32233808)
- Flutamide inhibits the reaction [Testosterone inhibits the reaction [Streptozocin results in decreased short-term memory]], in Brain (PMID 24902786)
- Letrozole inhibits the reaction [Testosterone inhibits the reaction [Streptozocin results in decreased short-term memory]], in Brain (PMID 24902786)
- Streptozocin results in decreased short-term memory, in Brain (PMID 24902786)
- Tamoxifen inhibits the reaction [Testosterone inhibits the reaction [Streptozocin results in decreased short-term memory]], in Brain (PMID 24902786)
- Testosterone inhibits the reaction [Streptozocin results in decreased short-term memory], in Brain (PMID 24902786)
- [Dietary Fats co-treated with Streptozocin] inhibits the reaction [Ovalbumin results in increased smooth muscle contraction], in Lung (PMID 36547818)
- Metformin promotes the reaction [[Dietary Fats co-treated with Streptozocin] inhibits the reaction [Ovalbumin results in increased smooth muscle contraction]], in Lung (PMID 36547818)
- bisacurone inhibits the reaction [[[Dietary Sugars co-treated with Dietary Fats co-treated with Streptozocin] affects sodium ion homeostasis] which results in decreased abundance of Potassium], in Serum (PMID 36510688)
- bisacurone inhibits the reaction [[[Dietary Sugars co-treated with Dietary Fats co-treated with Streptozocin] affects sodium ion homeostasis] which results in decreased abundance of Sodium], in Serum (PMID 36510688)
- [Dietary Sugars co-treated with Dietary Fats co-treated with Streptozocin] affects sodium ion homeostasis, in Serum (PMID 36510688)
- [[Dietary Sugars co-treated with Dietary Fats co-treated with Streptozocin] affects sodium ion homeostasis] which results in decreased abundance of Potassium, in Serum (PMID 36510688)
- [[Dietary Sugars co-treated with Dietary Fats co-treated with Streptozocin] affects sodium ion homeostasis] which results in decreased abundance of Sodium, in Serum (PMID 36510688)
- Glyburide inhibits the reaction [[[Dietary Sugars co-treated with Dietary Fats co-treated with Streptozocin] affects sodium ion homeostasis] which results in decreased abundance of Potassium], in Serum (PMID 36510688)
- Glyburide inhibits the reaction [[[Dietary Sugars co-treated with Dietary Fats co-treated with Streptozocin] affects sodium ion homeostasis] which results in decreased abundance of Sodium], in Serum (PMID 36510688)
- 5,3'-dihydroxy-3,6,7,4',5'-pentamethoxyflavone inhibits the reaction [Streptozocin results in increased sorbitol biosynthetic process], in Retina (PMID 25986969)
- Streptozocin results in increased sorbitol biosynthetic process, in Retina (PMID 25986969)
- Streptozocin results in increased sorbitol biosynthetic process, in Sciatic Nerve (PMID 15298348)
- [Streptozocin results in increased sorbitol biosynthetic process] which results in increased abundance of Sorbitol, in Sciatic Nerve (PMID 15298348)
- bisphenol A diglycidyl ether inhibits the reaction [Calcitriol inhibits the reaction [Streptozocin results in decreased spermatid development]], in Testis (PMID 29953732)
- Calcitriol inhibits the reaction [Streptozocin results in decreased spermatid development], in Testis (PMID 29953732)
- Streptozocin results in decreased spermatid development, in Testis (PMID 29953732)
- carvacrol affects the reaction [Streptozocin affects spermatogenesis], in Testis (PMID 32153207)
- Eugenol inhibits the reaction [Streptozocin results in decreased spermatogenesis], in Epididymis (PMID 38047382)
- Flavonoids inhibits the reaction [Streptozocin results in decreased spermatogenesis], in Testis (PMID 31696645)
- Streptozocin affects spermatogenesis, in Testis (PMID 32153207)
- Streptozocin results in decreased spermatogenesis, in Testis (PMID 31696645)
- Streptozocin results in decreased spermatogenesis, in Epididymis (PMID 32233808, 38047382)
- [Zinc co-treated with Selenium] inhibits the reaction [Streptozocin results in decreased spermatogenesis], in Epididymis (PMID 32233808)
- sabeluzole inhibits the reaction [Streptozocin results in decreased sperm ejaculation] (PMID 8417201)
- Streptozocin results in decreased sperm ejaculation (PMID 8417201)
- Eugenol inhibits the reaction [Streptozocin results in decreased sperm motility], in Epididymis (PMID 38047382)
- Streptozocin results in decreased sperm motility, in Epididymis (PMID 38047382)
- [Streptozocin affects sphingomyelin metabolic process] which affects the abundance of Sphingomyelins, in Retina, Mitochondria (PMID 32481596)
- chebulagic acid inhibits the reaction [[Streptozocin co-treated with Dietary Fats] results in decreased starch synthase activity], in Liver (PMID 34470562)
- [Streptozocin co-treated with Dietary Fats] results in decreased starch synthase activity, in Liver (PMID 34470562)
- Plant Extracts inhibits the reaction [Streptozocin results in decreased succinate dehydrogenase activity], in Pancreas, Cell Line, Mitochondria (PMID 21799698)
- Streptozocin results in decreased succinate dehydrogenase activity, in Pancreas, Cell Line, Mitochondria (PMID 21799698)
- [Butyric Acid co-treated with Dietary Fiber] inhibits the reaction [Streptozocin results in decreased sucrose alpha-glucosidase activity], in Kidney (PMID 12428451)
- [Butyric Acid co-treated with Dietary Fiber] inhibits the reaction [Streptozocin results in increased sucrose alpha-glucosidase activity], in Intestines (PMID 12428451)
- Butyric Acid inhibits the reaction [Streptozocin results in decreased sucrose alpha-glucosidase activity], in Kidney (PMID 12428451)
- Butyric Acid inhibits the reaction [Streptozocin results in increased sucrose alpha-glucosidase activity], in Intestines (PMID 12428451)
- Dietary Fiber inhibits the reaction [Streptozocin results in decreased sucrose alpha-glucosidase activity], in Kidney (PMID 12428451)
- Dietary Fiber inhibits the reaction [Streptozocin results in increased sucrose alpha-glucosidase activity], in Intestines (PMID 12428451)
- Streptozocin results in decreased sucrose alpha-glucosidase activity, in Kidney (PMID 12428451)
- Streptozocin results in increased sucrose alpha-glucosidase activity, in Intestines (PMID 12428451)
- Metformin inhibits the reaction [[[Streptozocin co-treated with Dietary Fats] affects superoxide anion generation] which results in increased abundance of Superoxides], in Arcuate Nucleus of Hypothalamus (PMID 35085591)
- Metformin inhibits the reaction [[[Streptozocin co-treated with Dietary Fats] affects superoxide anion generation] which results in increased abundance of Superoxides], in Paraventricular Hypothalamic Nucleus (PMID 35085591)
- Resveratrol inhibits the reaction [Streptozocin results in increased superoxide anion generation], in Penis (PMID 26006044)
- [Sildenafil Citrate co-treated with Resveratrol] inhibits the reaction [Streptozocin results in increased superoxide anion generation], in Penis (PMID 26006044)
- [Streptozocin co-treated with Dietary Fats] affects superoxide anion generation, in Arcuate Nucleus of Hypothalamus (PMID 35085591)
- [Streptozocin co-treated with Dietary Fats] affects superoxide anion generation, in Paraventricular Hypothalamic Nucleus (PMID 35085591)
- [[Streptozocin co-treated with Dietary Fats] affects superoxide anion generation] which results in increased abundance of Superoxides, in Arcuate Nucleus of Hypothalamus (PMID 35085591)
- [[Streptozocin co-treated with Dietary Fats] affects superoxide anion generation] which results in increased abundance of Superoxides, in Paraventricular Hypothalamic Nucleus (PMID 35085591)
- Streptozocin results in increased superoxide anion generation, in Penis (PMID 26006044)
- 4-methyl-2-((2-methylbenzyl) amino)-1,3-thiazole-5-carboxylic acid inhibits the reaction [Streptozocin results in decreased superoxide dismutase activity], in Pancreas (PMID 29233026)
- 7-hydroxycoumarin inhibits the reaction [Streptozocin results in decreased superoxide dismutase activity], in Myocardium (PMID 36650709)
- asiatic acid inhibits the reaction [Streptozocin results in decreased superoxide dismutase activity], in Erythrocytes (PMID 26286522)
- Berberine affects the reaction [[Streptozocin co-treated with Dietary Carbohydrates co-treated with Dietary Fats] affects superoxide dismutase activity], in Serum (PMID 20828602)
- Berberine affects the reaction [[Streptozocin co-treated with Dietary Carbohydrates co-treated with Dietary Fats] affects superoxide dismutase activity], in Liver (PMID 20828602)
- bisacurone inhibits the reaction [[Dietary Sugars co-treated with Dietary Fats co-treated with Streptozocin] results in decreased superoxide dismutase activity], in Kidney (PMID 36510688)
- crocin inhibits the reaction [Streptozocin results in decreased superoxide dismutase activity], in Kidney (PMID 29409856)
- deuterohemin-alanyl-histidyl-threonyl-valyl-glutamyl-lysine inhibits the reaction [Streptozocin results in decreased superoxide dismutase activity], in Pancreas (PMID 24946264)
- deuterohemin-alanyl-histidyl-threonyl-valyl-glutamyl-lysine inhibits the reaction [Streptozocin results in decreased superoxide dismutase activity], in Plasma (PMID 24946264)
- [Dietary Fats co-treated with Streptozocin co-treated with Plant Extracts] affects superoxide dismutase activity, in Liver (PMID 21439094)
- [Dietary Fats co-treated with Streptozocin] results in decreased superoxide dismutase activity, in Kidney (PMID 24877639)
- [Dietary Fats co-treated with Streptozocin] results in decreased superoxide dismutase activity, in Erythrocytes (PMID 36169646)
- [Dietary Sugars co-treated with Dietary Fats co-treated with Streptozocin] results in decreased superoxide dismutase activity, in Kidney (PMID 36510688)
- Diosgenin inhibits the reaction [[Streptozocin co-treated with Dietary Fats] results in decreased superoxide dismutase activity], in Heart (PMID 24001619)
- Diosgenin inhibits the reaction [[Streptozocin co-treated with Dietary Fats] results in decreased superoxide dismutase activity], in Liver (PMID 24001619)
- diphenyldiselenide inhibits the reaction [Streptozocin results in decreased superoxide dismutase activity], in Kidney (PMID 33639173)
- diphenyldiselenide inhibits the reaction [Streptozocin results in decreased superoxide dismutase activity], in Serum (PMID 33639173)
- Ellagic Acid inhibits the reaction [[Dietary Fats co-treated with Streptozocin] results in decreased superoxide dismutase activity], in Kidney (PMID 24877639)
- Ficusin inhibits the reaction [[Streptozocin co-treated with Dietary Fats] results in decreased superoxide dismutase activity], in Liver (PMID 27350165)
- Flavonoids inhibits the reaction [Streptozocin results in decreased superoxide dismutase activity], in Testis (PMID 31696645)
- Gallic Acid inhibits the reaction [[Streptozocin co-treated with Dietary Fats] results in decreased superoxide dismutase activity], in Kidney (PMID 26341651)
- Gallic Acid inhibits the reaction [Streptozocin results in decreased superoxide dismutase activity], in Kidney (PMID 29331653)
- Glyburide inhibits the reaction [[Dietary Sugars co-treated with Dietary Fats co-treated with Streptozocin] results in decreased superoxide dismutase activity], in Kidney (PMID 36510688)
- Glyburide inhibits the reaction [Streptozocin results in decreased superoxide dismutase activity], in Liver (PMID 28757134, 30817903)
- Glyburide inhibits the reaction [Streptozocin results in decreased superoxide dismutase activity], in Kidney (PMID 30817903)
- Glyburide inhibits the reaction [Streptozocin results in decreased superoxide dismutase activity], in Pancreas (PMID 30817903)
- Glyburide inhibits the reaction [Streptozocin results in decreased superoxide dismutase activity], in Erythrocytes (PMID 26286522)
- isoquercitrin inhibits the reaction [Streptozocin results in decreased superoxide dismutase activity], in Liver (PMID 30817903)
- isoquercitrin inhibits the reaction [Streptozocin results in decreased superoxide dismutase activity], in Kidney (PMID 30817903)
- isoquercitrin inhibits the reaction [Streptozocin results in decreased superoxide dismutase activity], in Pancreas (PMID 30817903)
- Losartan inhibits the reaction [Streptozocin results in decreased superoxide dismutase activity], in Lens, Crystalline (PMID 30958922)
- Melatonin inhibits the reaction [Streptozocin results in decreased superoxide dismutase activity], in Brain (PMID 31833155)
- Melatonin metabolite inhibits the reaction [Streptozocin results in decreased superoxide dismutase activity], in Brain (PMID 31833155)
- Metformin inhibits the reaction [[Streptozocin co-treated with Dietary Fats] results in decreased superoxide dismutase activity], in Liver (PMID 24001619)
- Metformin inhibits the reaction [[Streptozocin co-treated with Dietary Fats] results in decreased superoxide dismutase activity], in Heart (PMID 24001619)
- Metformin inhibits the reaction [Streptozocin results in decreased superoxide dismutase activity], in Lens, Crystalline (PMID 30958922)
- Metformin inhibits the reaction [Streptozocin results in decreased superoxide dismutase activity], in Serum (PMID 33639173)
- Metformin inhibits the reaction [Streptozocin results in decreased superoxide dismutase activity], in Brain (PMID 35414346)
- Metformin inhibits the reaction [Streptozocin results in decreased superoxide dismutase activity], in Kidney (PMID 38602238)
- morin analog inhibits the reaction [[Streptozocin co-treated with Dietary Fats] results in decreased superoxide dismutase activity], in Serum (PMID 24854284)
- morin inhibits the reaction [Streptozocin results in decreased superoxide dismutase activity], in Brain (PMID 35414346)
- myrtenol inhibits the reaction [Streptozocin results in decreased superoxide dismutase activity], in Liver (PMID 34477272)
- N-acetyl-N-formyl-5-methoxykynurenamine inhibits the reaction [Streptozocin results in decreased superoxide dismutase activity], in Brain (PMID 31833155)
- nerolidol inhibits the reaction [[Dietary Fats co-treated with Streptozocin] results in decreased superoxide dismutase activity], in Erythrocytes (PMID 36169646)
- palbinone inhibits the reaction [Streptozocin results in decreased superoxide dismutase activity], in Retina (PMID 32202043)
- [Phytic Acid co-treated with Inositol] inhibits the reaction [Streptozocin results in decreased superoxide dismutase activity], in Liver (PMID 28757134)
- pimagedine inhibits the reaction [Streptozocin results in increased superoxide dismutase activity], in Kidney (PMID 22116744)
- Pioglitazone inhibits the reaction [[Streptozocin co-treated with Dietary Fats] results in decreased superoxide dismutase activity], in Heart (PMID 24001619)
- Pioglitazone inhibits the reaction [[Streptozocin co-treated with Dietary Fats] results in decreased superoxide dismutase activity], in Liver (PMID 24001619, 27350165)
- Pioglitazone inhibits the reaction [[Streptozocin co-treated with Niacinamide] results in decreased superoxide dismutase activity], in Liver (PMID 29247773)
- Pioglitazone inhibits the reaction [Streptozocin results in decreased superoxide dismutase activity], in Pancreas (PMID 29233026)
- [Plant Preparations co-treated with Minerals co-treated with ferric oxide co-treated with Zinc Oxide] inhibits the reaction [Streptozocin results in increased superoxide dismutase activity], in Kidney (PMID 22116744)
- Quercetin inhibits the reaction [Streptozocin results in decreased superoxide dismutase activity], in Penis (PMID 21664865)
- Quercetin inhibits the reaction [Streptozocin results in decreased superoxide dismutase activity], in Aorta (PMID 26690102)
- Resveratrol inhibits the reaction [[Streptozocin co-treated with Niacinamide] results in decreased superoxide dismutase activity], in Heart (PMID 23677724)
- Resveratrol inhibits the reaction [[Streptozocin co-treated with Niacinamide] results in decreased superoxide dismutase activity], in Retina (PMID 23406761)
- Resveratrol inhibits the reaction [[Streptozocin co-treated with Niacinamide] results in decreased superoxide dismutase activity], in Blood (PMID 23406761)
- Resveratrol inhibits the reaction [Streptozocin results in decreased superoxide dismutase activity], in Testis (PMID 26499206)
- rhapontin inhibits the reaction [Streptozocin results in decreased superoxide dismutase activity], in Retina (PMID 32662907)
- Rosiglitazone affects the reaction [[Streptozocin co-treated with Dietary Carbohydrates co-treated with Dietary Fats] affects superoxide dismutase activity], in Liver (PMID 20828602)
- Rosiglitazone affects the reaction [[Streptozocin co-treated with Dietary Carbohydrates co-treated with Dietary Fats] affects superoxide dismutase activity], in Serum (PMID 20828602)
- Rosiglitazone promotes the reaction [Streptozocin inhibits the reaction [Dietary Fats results in decreased superoxide dismutase activity]], in Kidney (PMID 29441829)
- Saponins inhibits the reaction [[Streptozocin co-treated with Niacinamide] results in decreased superoxide dismutase activity], in Liver (PMID 29247773)
- Sodium Selenite inhibits the reaction [Streptozocin results in decreased superoxide dismutase activity], in Liver (PMID 22476978)
- [Streptozocin co-treated with Dietary Carbohydrates co-treated with Dietary Fats] affects superoxide dismutase activity, in Serum (PMID 20828602)
- [Streptozocin co-treated with Dietary Carbohydrates co-treated with Dietary Fats] affects superoxide dismutase activity, in Liver (PMID 20828602)
- [Streptozocin co-treated with Dietary Fats] results in decreased superoxide dismutase activity, in Heart (PMID 24001619)
- [Streptozocin co-treated with Dietary Fats] results in decreased superoxide dismutase activity, in Liver (PMID 24001619, 27350165)
- [Streptozocin co-treated with Dietary Fats] results in decreased superoxide dismutase activity, in Serum (PMID 24854284)
- [Streptozocin co-treated with Dietary Fats] results in decreased superoxide dismutase activity, in Kidney (PMID 26341651)
- [Streptozocin co-treated with Isoproterenol] affects superoxide dismutase activity, in Myocardium (PMID 24954035)
- [Streptozocin co-treated with Niacinamide] results in decreased superoxide dismutase activity, in Heart (PMID 23677724)
- [Streptozocin co-treated with Niacinamide] results in decreased superoxide dismutase activity, in Retina (PMID 23406761)
- [Streptozocin co-treated with Niacinamide] results in decreased superoxide dismutase activity, in Blood (PMID 23406761)
- [Streptozocin co-treated with Niacinamide] results in decreased superoxide dismutase activity, in Liver (PMID 29247773)
- [Streptozocin co-treated with Sodium Glutamate] results in decreased superoxide dismutase activity, in Pancreas (PMID 38084638)
- Streptozocin inhibits the reaction [Dietary Fats results in decreased superoxide dismutase activity], in Kidney (PMID 29441829)
- Streptozocin results in decreased superoxide dismutase activity, in Liver (PMID 22476978, 28757134, 30144451)
- Streptozocin results in decreased superoxide dismutase activity, in Plasma (PMID 24946264)
- Streptozocin results in decreased superoxide dismutase activity, in Pancreas (PMID 24946264, 26748309, 29233026)
- Streptozocin results in decreased superoxide dismutase activity, in Testis (PMID 26499206, 31696645)
- Streptozocin results in decreased superoxide dismutase activity, in Penis (PMID 21664865)
- Streptozocin results in decreased superoxide dismutase activity, in Aorta (PMID 26690102)
- Streptozocin results in decreased superoxide dismutase activity, in Kidney (PMID 29331653, 29409856, 30817903)
- Streptozocin results in decreased superoxide dismutase activity, in Lens, Crystalline (PMID 30958922)
- Streptozocin results in decreased superoxide dismutase activity, in Brain (PMID 31833155, 35414346, 37354076)
- Streptozocin results in decreased superoxide dismutase activity, in Retina (PMID 32202043, 32662907)
- Streptozocin results in decreased superoxide dismutase activity, in Serum (PMID 33639173)
- Streptozocin results in decreased superoxide dismutase activity, in Myocardium (PMID 36650709)
- Streptozocin results in decreased superoxide dismutase activity, in Cerebellum (PMID 37354076)
- Streptozocin results in decreased superoxide dismutase activity, in Erythrocytes (PMID 26286522)
- Streptozocin results in increased superoxide dismutase activity, in Kidney (PMID 11424224, 22116744, 25617480)
- Streptozocin results in increased superoxide dismutase activity, in Intestine, Small (PMID 31009641)
- Streptozocin results in increased superoxide dismutase activity, in Hippocampus (PMID 34352274)
- Streptozocin results in increased superoxide dismutase activity, in Heart (PMID 32812462)
- Thioctic Acid inhibits the reaction [Streptozocin results in decreased superoxide dismutase activity], in Kidney (PMID 38602238)
- Zinc Compounds inhibits the reaction [[Streptozocin co-treated with Dietary Fats] results in decreased superoxide dismutase activity], in Serum (PMID 24854284)
- Zinc inhibits the reaction [Streptozocin results in increased superoxide dismutase activity], in Intestine, Small (PMID 31009641)
- [Zinc Sulfate results in increased abundance of Zinc] inhibits the reaction [Streptozocin results in decreased superoxide dismutase activity], in Liver (PMID 32864810)
- 3-geranyl-4-hydroxy-5-(3'-methyl-2'-butenyl)benzoic acid inhibits the reaction [Streptozocin results in decreased swimming behavior] (PMID 34352274)
- Imipramine inhibits the reaction [Streptozocin results in decreased swimming behavior] (PMID 34352274)
- myrsinoic acid B inhibits the reaction [Streptozocin results in decreased swimming behavior] (PMID 34352274)
- Plant Extracts inhibits the reaction [Streptozocin results in decreased swimming behavior] (PMID 25037167)
- Streptozocin results in decreased swimming behavior (PMID 25037167, 34352274)
- fasudil inhibits the reaction [Streptozocin results in decreased synapse organization], in CA1 Region, Hippocampal (PMID 22062134)
- Streptozocin results in decreased synapse organization, in CA1 Region, Hippocampal (PMID 22062134)
- [bisphenol A co-treated with Streptozocin] affects testosterone biosynthetic process, in Serum (PMID 35187753)
- [[bisphenol A co-treated with Streptozocin] affects testosterone biosynthetic process] which results in decreased abundance of Testosterone, in Serum (PMID 35187753)
- carvacrol affects the reaction [[Streptozocin affects testosterone biosynthetic process] which results in decreased abundance of Testosterone], in Serum (PMID 32153207)
- Flavonoids inhibits the reaction [[Streptozocin affects testosterone biosynthetic process] which results in decreased abundance of Testosterone], in Serum (PMID 31696645)
- Resveratrol inhibits the reaction [Streptozocin results in decreased testosterone biosynthetic process], in Plasma (PMID 26006044)
- [Sildenafil Citrate co-treated with Resveratrol] inhibits the reaction [Streptozocin results in decreased testosterone biosynthetic process], in Plasma (PMID 26006044)
- Streptozocin affects testosterone biosynthetic process, in Serum (PMID 31696645, 32153207, 32233808)
- [Streptozocin affects testosterone biosynthetic process] which results in decreased abundance of Testosterone, in Serum (PMID 31696645, 32153207, 32233808)
- Streptozocin results in decreased testosterone biosynthetic process, in Plasma (PMID 26006044)
- sabeluzole inhibits the reaction [Streptozocin results in decreased testosterone secretion] (PMID 8417201)
- Streptozocin results in decreased testosterone secretion (PMID 8417201)
- Streptozocin results in decreased tissue homeostasis, in Islets of Langerhans (PMID 35786680)
- Streptozocin results in decreased transmission of nerve impulse, in Sciatic Nerve, Motor Neurons (PMID 2452237)
- allyl isothiocyanate inhibits the reaction [Streptozocin promotes the reaction [Dietary Fats results in increased triglyceride biosynthetic process]], in Serum (PMID 30927557)
- Butyric Acid inhibits the reaction [[Dietary Fats co-treated with Streptozocin] results in increased triglyceride biosynthetic process], in Serum (PMID 27270450)
- Curcumin inhibits the reaction [Streptozocin results in increased triglyceride biosynthetic process], in Serum (PMID 24760747)
- [Dietary Fats co-treated with Streptozocin] results in increased triglyceride biosynthetic process, in Serum (PMID 27270450, 27488359, 31100278)
- [Dietary Fats co-treated with Streptozocin] results in increased triglyceride biosynthetic process, in Plasma (PMID 29614383)
- Ficusin inhibits the reaction [[Streptozocin co-treated with Dietary Fats] results in increased triglyceride biosynthetic process], in Plasma (PMID 27350165)
- [Fructose co-treated with Streptozocin] results in increased triglyceride biosynthetic process, in Serum (PMID 31468622)
- Fungal Polysaccharides inhibits the reaction [[Dietary Fats co-treated with Streptozocin] results in increased triglyceride biosynthetic process], in Serum (PMID 31100278)
- glimepiride inhibits the reaction [Streptozocin results in increased triglyceride biosynthetic process], in Plasma (PMID 26721197)
- Glyburide inhibits the reaction [Streptozocin results in increased triglyceride biosynthetic process], in Serum (PMID 24760747)
- Glyburide inhibits the reaction [Streptozocin results in increased triglyceride biosynthetic process], in Liver (PMID 28757134, 29223569)
- Glyburide inhibits the reaction [Streptozocin results in increased triglyceride biosynthetic process], in Plasma (PMID 30817903)
- homocastasterone analog inhibits the reaction [Streptozocin results in increased triglyceride biosynthetic process], in Serum (PMID 28822685)
- isoquercitrin inhibits the reaction [Streptozocin results in increased triglyceride biosynthetic process], in Plasma (PMID 30817903)
- mangiferin inhibits the reaction [Streptozocin results in increased triglyceride biosynthetic process], in Liver (PMID 29223569)
- Metformin inhibits the reaction [[Dietary Fats co-treated with Streptozocin] results in increased triglyceride biosynthetic process], in Serum (PMID 27270450)
- myricetin inhibits the reaction [[Streptozocin co-treated with Cadmium] results in increased triglyceride biosynthetic process], in Plasma (PMID 25240712)
- myricetin inhibits the reaction [[Streptozocin co-treated with Cadmium] results in increased triglyceride biosynthetic process], in Kidney (PMID 25240712)
- myricetin inhibits the reaction [[Streptozocin co-treated with Cadmium] results in increased triglyceride biosynthetic process], in Liver (PMID 25240712)
- naringenin inhibits the reaction [Streptozocin results in increased triglyceride biosynthetic process], in Liver (PMID 29223569)
- [Phytic Acid co-treated with Inositol] inhibits the reaction [Streptozocin results in increased triglyceride biosynthetic process], in Serum (PMID 28757134)
- [Phytic Acid co-treated with Inositol] inhibits the reaction [Streptozocin results in increased triglyceride biosynthetic process], in Liver (PMID 28757134)
- Pioglitazone inhibits the reaction [[Streptozocin co-treated with Dietary Fats] results in increased triglyceride biosynthetic process], in Plasma (PMID 27350165)
- [Plant Extracts co-treated with glimepiride] inhibits the reaction [Streptozocin results in increased triglyceride biosynthetic process], in Plasma (PMID 26721197)
- Plant Extracts inhibits the reaction [[Dietary Fats co-treated with Streptozocin] results in increased triglyceride biosynthetic process], in Plasma (PMID 29614383)
- Plant Extracts inhibits the reaction [Streptozocin results in increased triglyceride biosynthetic process], in Plasma (PMID 26721197)
- Plant Extracts inhibits the reaction [Streptozocin results in increased triglyceride biosynthetic process], in Serum (PMID 26616445, 27038876)
- Polysaccharides inhibits the reaction [Streptozocin results in increased triglyceride biosynthetic process], in Serum (PMID 26616445)
- Quercetin inhibits the reaction [Streptozocin results in increased triglyceride biosynthetic process], in Plasma (PMID 26690102)
- [Streptozocin co-treated with Cadmium] results in increased triglyceride biosynthetic process, in Plasma (PMID 25240712)
- [Streptozocin co-treated with Cadmium] results in increased triglyceride biosynthetic process, in Kidney (PMID 25240712)
- [Streptozocin co-treated with Cadmium] results in increased triglyceride biosynthetic process, in Liver (PMID 25240712)
- [Streptozocin co-treated with Dietary Fats] results in increased triglyceride biosynthetic process, in Plasma (PMID 27350165)
- Streptozocin promotes the reaction [Dietary Fats results in increased triglyceride biosynthetic process], in Serum (PMID 30927557)
- Streptozocin results in increased triglyceride biosynthetic process, in Serum (PMID 24760747, 25191525, 26616445)
